A KEGG ortholog group

Functional classification:
* KEGG Orthology (KO) > Brite Hierarchies > Protein families: signaling and cellular processes > Cell adhesion molecules
* Cell adhesion molecules > Immunoglobulin superfamily > Other

This ortholog is immunoglobulin superfamily member 9.
KEGG ortholog K22655
Symbol: IGSF9

Genes in model organisms:
* Homo sapiens (human): IGSF9
* Mus musculus (house mouse): Igsf9
* Rattus norvegicus (rat): Igsf9

References:
* Doudney K et al. Comparative physical and transcript maps of approximately 1 Mb around loop-tail, a gene for severe neural tube defects on distal mouse chromosome 1 and human chromosome 1q22-q23. Genomics 72:180-92 (2001) doi:10.1006/geno.2000.6463
